cedrol
Oryctolagus cuniculus, Comparative Toxicogenomics Database, MeSH C078669

Interactions in context:
- cedrol inhibits the reaction [Platelet Activating Factor binds to PTAFR protein] (PMID 11488464)
